Relations of Homo sapiens TTC29 in Comparative Toxicogenomics Database, through Pathway Commons
Pathway Commons computed the links between genes from records about chemicals. Many just mean that two genes share a chemical or a treatment in the cited papers.

TTC29 has its expression controlled by NOG [PMID 27188386]; PPARA [PMID 19710929].
TTC29 is affected by N(alpha)-methyl-L-tryptophan [PMID 31054353]; aflatoxin B1 [PMID 27153756]; belinostat [PMID 26272509, 27188386]; benzo[a]pyrene [PMID 22316170, 27901495]; bis(2-ethylhexyl) phthalate [PMID 31163220]; carbamazepine [PMID 25979313]; dorsomorphin [PMID 27188386]; entinostat [PMID 27188386]; methotrexate [PMID 24449571]; methylmercury chloride [PMID 28001369]; panobinostat [PMID 26272509, 27188386]; pirinixic acid [PMID 19710929]; temozolomide [PMID 31758290]; trichostatin A [PMID 24935251]; triclosan [PMID 30510588]; valproic acid [PMID 23179753, 24383497, 24935251, 25979313, 26272509, 27188386 and 2 more]; zoledronic acid [PMID 24714768].